# prosaposin receptor
KEGG ortholog K04243
Symbol: GPR37

Pathways
* Parkinson disease (map05012)
* Pathways of neurodegeneration - multiple diseases (map05022)

Functional classification
* KEGG Orthology (KO) > Brite Hierarchies > Protein families: signaling and cellular processes > G protein-coupled receptors
* G protein-coupled receptors > Rhodopsin family > Peptide > Prosaposin

Genes in model organisms
* Homo sapiens (human): GPR37
* Mus musculus (house mouse): Gpr37
* Rattus norvegicus (rat): Gpr37
* Danio rerio (zebrafish): gpr37a, gpr37b

Cross-references
* GO: 0036505
* TC: 9.A.14.13.20

References
* Marazziti D et al. Cloning of GPR37, a gene located on chromosome 7 encoding a putative G-protein-coupled peptide receptor, from a human frontal brain EST library. Genomics 45:68-77 (1997) PMID:9339362
